Pathway figure: Canonical pathway analysis
Paper: Circulating Exosomes Are Strongly Involved in SARS-CoV-2 Infection. Elettra Barberis, et al. Front Mol Biosci. 2021;8:632290. PMC7937875, F7
Possible Homo sapiens genes, matched automatically to the figure's text: FGB, FGA, FGG, CS, C2, AGT, VCAM1, A2M, IL6, SELL, LRG1, TIMP1, PPBP, CFH, S100A9, SPP1, SAA4, SERPINA3, SGK1, GSN, ADAMTS2, B2M, HSPG2, IGHM, LYVE1

Caption: Canonical pathway analysis. A Chord diagram presenting a pathway analysis of significantly altered proteins in response to SARS-CoV-2 infection in critical (A) and non-critical (B) patients. Each pathway’s width is determined by the number of proteins associated with each pathway. Canonical pathways’ significance (-log(p-value)) was also compared (C): this analysis showed similar exosome responses in critical and non-critical patients. The diseases and disorders analysis (D), molecular and cellular functions (E), and physiological system development and function elaboration (F) are also shown.
